Curated chemical-gene interactions, Comparative Toxicogenomics Database
Organism: Rattus norvegicus

Interactions in context:
- SOD2 protein results in decreased uptake of the compound (PMID 25120282)

Compound: Hematoporphyrins (MeSH D006415)
